Pathway figure: Signaling pathways and targets for LAM
Paper: Clinical Trials for Rare Lung Diseases: Lessons from Lymphangioleiomyomatosis. Brent Kinder, et al. Lymphat Res Biol. 2010 Mar;8(1):71-79. PMC2883511, F1
Text mining of the figure suggests these Homo sapiens genes: PDK1, MTOR, RHEB, RHO, EIF4E

Caption: Signaling pathways and targets for LAM. Binding of ligands to cell surface receptors such as the insulin receptor and platelet-derived growth factor receptor (PDGF) result in phosphorylation of downstream proteins (e.g., IRS 1, PI3K, PDK1 downstream of IRS 1) and ultimately Akt. The estrogen receptor (ER) can also signal through Akt. Akt activates the TSC1/TSC2 complex, which in turn downregulates the activity of mTOR, the mammalian target of rapamycin, through an intermediate protein called Rheb. In the absence of TSC1 or TSC2, the mTORC1 complex (composed of mTOR and raptor and msLT8 (not shown)) is constitutively activated, resulting in inappropriate ribosome biogenesis, protein translation, and cell growth (through downstream effectors S6K and S6, as well as 4EBP1 and eIF4E), and downregulation of autophagy. mTORC2 (composed of mTOR, msLT8, and rictor), which controls cytoskeletal arrangement and cell movement through downstream effectors ROCK and Rho, is also activated in the absence of TSC1 or TSC2. Various steps in this signaling pathway can be blocked by currently available agents, including selective estrogen antagonists, tyrosine kinase inhibitors, angiogenesis inhibitors, lymphangiogenesis inhibitors, farnesyl transferase inhibitors, statins, mTOR inhibitors, metalloproteinase inhibitors, and Rho inhibitors.
